Top networks associated with lipid metabolism identified in PIEs infected with G9P[13]
Host Cell Response to Rotavirus Infection with Emphasis on Virus–Glycan Interactions, Cholesterol Metabolism, and Innate Immunity. Molly Raque, et al. Viruses. 2023 Jul;15(7). PMC10385841, F5

Top networks associated with lipid metabolism identified in PIEs infected with G9P[13]. IPA generates pathways using the most significant entities from the experimental data sets and connects to create a comprehensible synopsis of the analysis. In the graphical representation of a network, genes/gene products are represented as nodes, and the biological relationship between two nodes is represented as an edge (line). The intensity of the node color indicates the degree of upregulation (red) or downregulation (green), and more confidence predicted activation (blue) or inhibition (brown) of a given gene. The intensity of the edge color indicates the degree of confidence of predicted activation (orange) or inhibition (blue). The predicted pathways most affected by G9P[13] infection include the DNA fragmentation pathway of apoptosis, implemented by the increased measurement of CIDEB (cell death inducing DFFA effector B), inhibition of HOXA7, and increase of PBX3 (pre-B cell leukemia transcription factor 3) measurement. Additionally, the NF-kB (NF-KappaB) pathway is impacted here through the decreased prediction of DDX20 (DEAD-box helicase 20), suggesting a role to inhibit NF-kB activity and the activation of B cells [42]. Finally, the glycosphingolipid metabolic pathway is predicted to have high activation with impact from B3GALT2

Candidate Homo sapiens genes, from OCR of the figure and alias matching: CCDC34, OCIAD2, TMCO2, NAAA, PBX3, ETV3, STON2, CIDEB, ADM, DFFB, ARHGAP36, TM4SF20, AHNAK, FAM241B, GALNS, DDX20, ANO7, CLN3, FA2H, B3GALT2, SUSD6
